MNXR97688: 2,3 dioxo-L-gulonate reductase

Reaction: NADH + H(+) + 2,3-dioxo-L-gulonate = 3-dehydro-L-gulonate + NAD(+)
Mass and charge balanced.
Compounds:
- NADH (MNXM10; chebi:57945), C21H27N7O14P2, charge -2, SMILES NC(=O)C1=CN([C@@H]2O[C@H](COP(=O)([O-])OP(=O)([O-])OC[C@H]3O[C@@H](N4C=NC5=C4N=CN=C5N)[C@H](O)[C@@H]3O)[C@@H](O)[C@H]2O)C=CC1
- H(+) (MNXM1; mnx:PROTON), H, charge 1, SMILES [H+]
- 2,3-dioxo-L-gulonate (MNXM741619; chebi:57441), C6H7O7, charge -1, SMILES O=C([O-])C(=O)C(=O)[C@H](O)[C@@H](O)CO
- 3-dehydro-L-gulonate (MNXM736; chebi:57655), C6H9O7, charge -1, SMILES O=C([O-])[C@@H](O)C(=O)[C@H](O)[C@@H](O)CO
- NAD(+) (MNXM8; chebi:57540), C21H26N7O14P2, charge -1, SMILES NC(=O)C1=CC=C[N+]([C@@H]2O[C@H](COP(=O)([O-])OP(=O)([O-])OC[C@H]3O[C@@H](N4C=NC5=C4N=CN=C5N)[C@H](O)[C@@H]3O)[C@@H](O)[C@H]2O)=C1
EC numbers: 1.1.1.130 (3-dehydro-L-gulonate 2-dehydrogenase)

The same reaction in each source database:
- BiGG DOGULNR (2,3 dioxo-L-gulonate reductase): 3-Dehydro-L-gulonate + Nicotinamide adenine dinucleotide = 2,3-Dioxo-L-gulonate + H+ + Nicotinamide adenine dinucleotide - reduced
- KEGG R02637 (3-dehydro-L-gulonate:NAD+ 2-oxidoreductase): 3-Dehydro-L-gulonate + NAD+ <=> (4R,5S)-4,5,6-Trihydroxy-2,3-dioxohexanoate + NADH + H+
- MetaCyc RXN0-703: 3-dehydro-L-gulonate + NAD+ <= H+ + 2,3-didehydro-L-gulonate + NADH
- Rhea 21924: 3-dehydro-L-gulonate + NAD(+) = 2,3-dioxo-L-gulonate + NADH + H(+)
- ModelSEED rxn01911 (3-Dehydro-L-gulonate:NAD+ 2-oxidoreductase; 2,3 dioxo-L-gulonate reductase; R02637): NAD + 3-Dehydro-L-gulonate = NADH + H+ + 2,3-Dioxo-L-gulonate
- VMH DOGULNR: h + Nicotinamide adenine dinucleotide - reduced + (4R,5S)-4,5,6-trihydroxy-2,3-dioxohexanoate => Nicotinamide adenine dinucleotide + 3-dehydro-L-gulonate
